4-tyrosol + UDP-alpha-D-glucose = salidroside + UDP + H(+)
Rhea reaction RHEA:84635

Left side:
- 4-tyrosol [2-(4-hydroxyphenyl)ethanol]: CHEBI:1879; formula C8H10O2, charge 0; SMILES OCCc1ccc(O)cc1
- UDP-alpha-D-glucose [UDP-α-D-glucose(2−)]: CHEBI:58885; formula C15H22N2O17P2, charge -2; SMILES O=c1ccn([C@@H]2O[C@H](COP(=O)([O-])OP(=O)([O-])O[C@H]3O[C@H](CO)[C@@H](O)[C@H](O)[C@H]3O)[C@@H](O)[C@H]2O)c(=O)[nH]1
Right side:
- salidroside: CHEBI:9009; formula C14H20O7, charge 0; SMILES OC[C@H]1O[C@@H](OCCc2ccc(O)cc2)[C@H](O)[C@@H](O)[C@@H]1O
- UDP [UDP(3−)]: CHEBI:58223; formula C9H11N2O12P2, charge -3; SMILES O=c1ccn([C@@H]2O[C@H](COP(=O)([O-])OP(=O)([O-])[O-])[C@@H](O)[C@H]2O)c(=O)[nH]1
- H(+) [hydron]: CHEBI:15378; formula H, charge 1; SMILES [H+]
Reaction SMILES (left to right): OCCC1=CC=C(O)C=C1.O=C1C=CN([C@@H]2O[C@H](COP(=O)([O-])OP(=O)([O-])O[C@H]3O[C@H](CO)[C@@H](O)[C@H](O)[C@H]3O)[C@@H](O)[C@H]2O)C(=O)N1>>OC[C@H]1O[C@@H](OCCC2=CC=C(O)C=C2)[C@H](O)[C@@H](O)[C@@H]1O.O=C1C=CN([C@@H]2O[C@H](COP(=O)([O-])OP(=O)([O-])[O-])[C@@H](O)[C@H]2O)C(=O)N1.[H+]
Status: approved, chemically balanced.
Cross-references: MetaCyc RXN-12370; KEGG R05083

Literature: PMID:21497865, PMID:40146300, PMID:40152664
